MNXR102869: Phosphatidylinositol phospholipase C

Reaction: 1D-myo-inositol 1-phosphate + Diglyceride = 1-phosphatidyl-1D-myo-inositol(1-) + H2O
Not balanced or not checked.

The same reaction in each source database:
- BiGG PIPLC_cho (Phosphatidylinositol phospholipase C): H+ + 1D-myo-Inositol 1-phosphate + Diglyceride = H2O H2O + 1-phosphatidyl-1D-myo-inositol(1-)
- BiGG PIPLCn_cho (Phosphatidylinositol phospholipase C, nucleus): H+ + 1D-myo-Inositol 1-phosphate + Diglyceride = H2O H2O + 1-phosphatidyl-1D-myo-inositol(1-)
